EC 3.5.1.24: choloylglycine hydrolase (BRENDA) (part 1 of 7)
Reaction: glycocholate + H2O = cholate + glycine
Class: Hydrolases > Acting on carbon-nitrogen bonds, other than peptide bonds > In linear amides
Synonyms: More, glycocholase, bile salt hydrolase, BSH, CBAH, Conjugated bile acid hydrolase, CGH, conjugated bile salt hydrolase, CBH, bile acid hydrolase, BSH1, probiotic bile salt hydrolase, cholylglycine hydrolase, BSH2, BSH3, BSH4, BSH A, LaciP, LsalN1, BSH B, BSH C, salt hydrolase, EfBSH, lsBSH, BSH12, Bile-Salt-Hydrolase, LJ1412, BSH47, LJ_1147, BSH56, LJ_0056, linear amide C-N hydrolase, C3745_01535, BSHA, BSHB, LgBSH, BSHC, CBSHalpha, conjugated bile salt hydrolase alpha peptide, CBSHbeta, conjugated bile salt hydrolase beta, BFS26_06805, BAH1, EFBG_01849, BT2086
BRENDA pathways: bile acid biosynthesis, neutral pathway
KEGG pathways: Primary bile acid biosynthesis
MetaCyc pathways: bile acids deconjugation

Protein:
- Clostridium perfringens, Lactobacillus johnsonii, Lactobacillus johnsonii 100-100, Lactobacillus sp. 100-14, Lactobacillus sp., Lactobacillus sp. 100-100, Limosilactobacillus reuteri, Amylolactobacillus amylophilus, Bifidobacterium adolescentis, Bifidobacterium animalis, Bifidobacterium bifidum, Bifidobacterium breve, Bifidobacterium longum, Bifidobacterium longum subsp. infantis, Bifidobacterium pseudolongum, Bifidobacterium thermophilum, Companilactobacillus farciminis, Fructilactobacillus sanfranciscensis, Lacticaseibacillus rhamnosus, Lactiplantibacillus plantarum, Lactobacillus acidophilus, Lactobacillus crispatus, Lactobacillus gasseri, Lactobacillus helveticus, Lactobacillus kefiranofaciens, Lentilactobacillus buchneri, Lentilactobacillus hilgardii, Limosilactobacillus fermentum, no activity in Bifidobacterium coryneforme, no activity in Lactococcus lactis, no activity in Leuconostoc mesenteroides, no activity in Streptococcus thermophilus, Bifidobacterium longum subsp. infantis KL412, Bos taurus, Brevibacillus sp., Lactiplantibacillus plantarum WCFS1, Methanobrevibacter smithii, Lacticaseibacillus casei, Enterococcus faecium, Enterococcus faecium CRL 183, Lactobacillus acidophilus CRL 44, Limosilactobacillus reuteri CRL 1098, Limosilactobacillus reuteri CRL 1100, Limosilactobacillus reuteri CRL 1101, no activity in Lactobacillus acidophilus strain CRL 1072, no activity in Lactobacillus casei strain CRL 203, no activity in Lactobacillus delbrueckii strain CRL 454, no activity in Lactobacillus delbrueckii strain CRL 494, no activity in Lactobacillus plantarum strain CRL 573, Lactiplantibacillus plantarum ST-III, Lactiplantibacillus plantarum BBE7, Ligilactobacillus salivarius, Ligilactobacillus salivarius LMG14476, no activity in Bifidobacterium asteroides DSM 20089, no activity in Bifidobacterium coryneforme DSM 20216, no activity in Lactobacillus rhamnosus strain NRRL B-442, Bacteroides thetaiotaomicron, Bacteroides thetaiotaomicron VPI-5482, Lactiplantibacillus plantarum AR113, no activity in Lactobacillus casei strain LC2W, Lactobacillus gasseri CNCM I-4884, Lactiplantibacillus plantarum B14, Enterococcus faecalis, Enterococcus faecalis NCIM 2403 [Batta 1984, Elkins 1998, Lundeen 1992, Bateup 1995, Lundeen 1990, De Smet 1998, Tanaka 1999, Kumar 2004, Kumar 2006, Kim 2004, Pedrini 2006, Kumar 2007, Oh 2008, Sridevi 2009a, Martoni 2008, Sridevi 2009b, Lambert 2008b, Jones 2008, Zhang 2009, Patel 2010, Bustos 2012, Ren 2012, Dong 2013, Bi 2013, Jarocki 2014]
- further papers [Yao 2018, Wang 2019, Allain 2018b, Oeztuerk 2019, Dong 2018]
- 49 strains tested; Lactobacillus spp. [Moser 2001]
- ATCC 19574, Sinai No. 43-F-4; Clostridium perfringens [Nair 1967]
- activity only detecable in stationary phase cells; Enterococcus faecalis [Knarreborg 2002]
- activity only detectable in stationary phase cells; Ligilactobacillus aviarius, Ligilactobacillus salivarius [Knarreborg 2002]
- diverse species of Lactobacillus; Lactobacillus sp. [OFlaherty 2018]
- diverse strains, indigenous isolates from Pakistan, overview; Lactobacillus sp. [Ahmed 2010]
- enzyme is expressed constitutively; Clostridium perfringens, Enterococcus faecium, Streptococcus alactolyticus [Knarreborg 2002]
- human intestinal strain 016, human intestinal strain L1, porcine intestinal strain ATCC 43121; Lactobacillus acidophilus [Corzo 1999]
- i.e. Stenotrophomonas maltophilia; Stenotrophomonas maltophilia, Stenotrophomonas maltophilia CBS 897.97 [Pedrini 2006]
- isolate FM11-2 isolated from Solanum torvum; Enterococcus lactis, Enterococcus lactis DSM 23655 [Nuhwa 2019]
- isolate FM2-3 isolated from Ixora lucida; Enterococcus gallinarum, Enterococcus gallinarum NBRC 100675 [Nuhwa 2019]
- isolated from chicken; Ligilactobacillus salivarius [Smith 2014]
- isolated from fermented soy curd; Staphylococcus epidermidis, Staphylococcus epidermidis RM1 [Mukherji 2015]
- isolates FM4-1, FM4-2, FM11-1, and FM11-3 isolated from Solanum torvum and Wrightia religiosa; Enterococcus sp. [Nuhwa 2019]
- ssp. casein; Lacticaseibacillus casei [Tanaka 1999]
- ssp. fragilis ATCC 25285; Bacteroides fragilis [Stellwag 1976]
- ssp. paracasei; Lacticaseibacillus paracasei [Tanaka 1999]
- ssp. salivarius; Ligilactobacillus salivarius [Tanaka 1999]
- strain 100-100, two different antigenic conjugated BSHs, BSHalpha and BSHbeta; Lactobacillus johnsonii [Patel 2010]
- strain 21, strain 18; Lactobacillus delbrueckii [Bateup 1995]
- strain ATCC 11863; Bifidobacterium bifidum, Bifidobacterium longum [Kim 2004, Patel 2010]
- strain NCFM with genes bshA and bshB, and strain PF01; Lactobacillus acidophilus [Patel 2010]
- strain WCFS1 with four bsh genes, and strains CK102 and 80; Lactiplantibacillus plantarum [Patel 2010]
- strain has no bile salt hydrolase activity; Lactobacillus sp., Lactobacillus sp. 100-93 [Bateup 1995]
- strains ATCC 15708, KL507, and KL515; Bifidobacterium longum [Kim 2004]
- strains ATCC 4005 and JCM1069; Lentilactobacillus buchneri [Patel 2010]
- strains ATCC 4005 and NCIM 2357; Lentilactobacillus buchneri [Sridevi 2009c]
- subsp. longum, isolated from intestine of adult; Bifidobacterium longum NRRL B-41409 [Jarocki 2014]
- A0A023J8T6 (isolates FM1-1, FM1-2, FM12-1, and FM12-2 isolated from Gardenia jaminoides and Hibiscus syriacus); Enterococcus durans, Enterococcus durans NBRC 100479 [Nuhwa 2019]
- A0A087BL81; Bifidobacterium longum subsp. suis, Bifidobacterium longum subsp. suis LMG 21814 [Dong 2018]
- A0A193H6Q2, A0A1B1FMJ8, A0A1I9RYI4 (A0A193H6Q2: isolated from human gut or faeces; A0A1B1FMJ8: isolated from human gut or faeces; A0A1I9RYI4: isolated from human gut or faeces; isolated from human gut or faeces); Lactiplantibacillus plantarum, Lactiplantibacillus plantarum GD2 [Oeztuerk 2018]
- A0A1B3PS02, A0A4S2CHH9, A0A4Z0GFP0 (A0A1B3PS02: isozyme BSH A; formerly Lactobacillus acidophilus strain PF01, gene PF01_00515, isozyme BSH A; A0A4S2CHH9: isozyme BSH B; formerly Lactobacillus acidophilus strain PF01, gene PF01_01578, isozyme BSH B; A0A4Z0GFP0: BSH C; formerly Lactobacillus acidophilus strain PF01, gene PF01_00682, isozyme BSH C); Lactobacillus johnsonii, Lactobacillus johnsonii PF01 [Chae 2013]
- A0A1B3PS02, A0A4Z0GFP0; Lactobacillus johnsonii PF01 [Dong 2018]
- A0A1B3PS02, A0A4Z0GFP0, cbsHbeta (P97038), Q9F660; Lactobacillus johnsonii [Dong 2018]
- A0A1U9X493 (isolates FM3-1 and FM16-2 isolated from Wrightia religiosa, Leucaena leucocephala, Jatropha podagrica, and Tabernaemontana divaricata); Lactiplantibacillus plantarum subsp. plantarum, Lactiplantibacillus plantarum subsp. plantarum ATCC 14917 [Nuhwa 2019]
- A0A1Y0E209; Lactobacillus gasseri FR4 [Dong 2018]
- A0A1Y0E209, B9V405; Lactobacillus gasseri [Dong 2018]
- B5TQZ0; Limosilactobacillus reuteri, Limosilactobacillus reuteri CRL 1098 [Dong 2018]
- B6U56_02880 (J7GY78); Ligilactobacillus salivarius, Ligilactobacillus salivarius NRRL B-30514 [Xu 2016]
- B9V401; Lactiplantibacillus plantarum WCFS1, Lactiplantibacillus plantarum, Lactiplantibacillus plantarum BBE7, Lactiplantibacillus plantarum RYPR1 [Lambert 2008a, Dong 2015, Yadav 2016]
- B9V405; Lactobacillus gasseri, Lactobacillus gasseri FR4, Lactobacillus gasseri Am1 [Rani 2017, Dong 2018]
- BAB1_1488 (Q2YS20); Brucella abortus, Brucella abortus 2308 [Delpino 2007]
- BRUM_1101 (A0A087D2Y1) (subsp. suis, isolated from pig feces); Bifidobacterium longum NRRL B-41407 [Jarocki 2014]
- BRUM_1101 (A0A087D2Y1), I3QNT4 (subsp. longum, isolated from intestine of adult; BRUM_1101 (A0A087D2Y1): subsp. suis, isolated from pig feces; I3QNT4: subsp. infantis, isolated from intestine of infant); Bifidobacterium longum [Jarocki 2014]
- bsh (A5HKP3) (isolated from swine); Lactobacillus acidophilus, Lactobacillus acidophilus PF01 [Lin 2014]
- bsh (G0YYC2); Bifidobacterium animalis subsp. lactis, Bifidobacterium animalis subsp. lactis Bi30 [Jarocki 2011]
- bsh (G0YYC2) (subsp. lactis); Bifidobacterium animalis Bi30 [Dong 2018]
- bsh (G0YYC2), bsh (Q53CP8) (bsh (G0YYC2): subsp. lactis; bsh (Q53CP8): subsp. lactis); Bifidobacterium animalis [Dong 2018]
- bsh (H6WSA2); Limosilactobacillus fermentum, Limosilactobacillus fermentum NCDO394 [Dong 2018]
- bsh (H6WSA2) (gene bsh); Limosilactobacillus fermentum, Limosilactobacillus fermentum NCDO394 [Kumar 2013]
- bsh (Q52UN2) (gene bsh, strain ATCC 15705); Bifidobacterium adolescentis [Kim 2005]
- bsh (Q53CP8) (subsp. lactis); Bifidobacterium animalis KL612 [Dong 2018]
- bsh (Q6R974); Bifidobacterium bifidum, Bifidobacterium bifidum ATCC 11863 [Lambert 2008c, Dong 2018]
- bsh (Q9KK62); Bifidobacterium longum, Bifidobacterium longum subsp. Longum, Bifidobacterium longum subsp. Longum SBT2928 [Lambert 2008c, Dong 2018]
- bsh1 (C7AQX8); Ligilactobacillus salivarius JCM1046, Ligilactobacillus salivarius, Ligilactobacillus salivarius NRRL B-30514 [Dong 2018, Xu 2019]
- bsh1 (C7AQX8), bsh2 (C7AQX9), bsh1 (C7AQY2), J7H3P9, bsh4 (M1R367), bsh3 (M1R991), LSL_1801 (Q1WR93); Ligilactobacillus salivarius [Dong 2018]
- bsh2 (C7AQX9), bsh1 (C7AQY2); Ligilactobacillus salivarius, Ligilactobacillus salivarius LMG14476, Ligilactobacillus salivarius LGM14476 [Bi 2016, Dong 2018]
- bsh4 (M1R367), bsh3 (M1R991); Ligilactobacillus salivarius CGMCC 8198 [Dong 2018]
- bshB (Q5FK51), bshA (Q5FKM3); Lactobacillus acidophilus, Lactobacillus acidophilus ATCC 700396, Lactobacillus acidophilus N2, Lactobacillus acidophilus NCFM, Lactobacillus acidophilus NCK56 [Dong 2018]
- C0BTD8; Bifidobacterium pseudocatenulatum, Bifidobacterium pseudocatenulatum DSM 20438 [Dong 2018]
- C7CXJ5; Enterococcus faecalis, Enterococcus faecalis NCIM 2403, Enterococcus faecalis T2 [Chand 2016]
- cbh (P54965); Clostridium perfringens, Clostridium perfringens 13, Clostridium perfringens type A [Rossocha 2005, Lambert 2008b, Lambert 2008c, Dong 2018]
- cbh (Q06115); Lactiplantibacillus plantarum WCFS1, Lactiplantibacillus plantarum, Lactiplantibacillus plantarum ATCC BAA-793, Lactiplantibacillus plantarum NCIMB 8826 [Lambert 2008c, Yang 2019, Dong 2018, Brandvold 2019]
- cbh (Q06115) (strain Lp80); Lactiplantibacillus plantarum [Lambert 2008c]
- cbsHbeta (P97038), Q9F660; Lactobacillus johnsonii 100-100 [Dong 2018]
- G4XR38; Lacticaseibacillus rhamnosus, Lacticaseibacillus rhamnosus E9 [Kaya 2017, Dong 2018]
- I3QNS7 (isolated from bovine rumen); Bifidobacterium adolescentis, Bifidobacterium adolescentis DSM 20087 [Jarocki 2014]
- I3QNS8 (subps. animalis , isolated from rat feces); Bifidobacterium animalis NRRL B-41406 [Jarocki 2014]
- I3QNS8, I3QNS9 (I3QNS8: subps. animalis , isolated from rat feces; I3QNS9: subsp. lactis, isolated from yoghurt); Bifidobacterium animalis [Jarocki 2014]
- I3QNS9 (subsp. lactis, isolated from yoghurt); Bifidobacterium animalis NRRL B-41405 [Jarocki 2014]
- I3QNT0 (isolated from stool of breast-fed infant); Bifidobacterium bifidum, Bifidobacterium bifidum DSM 20456 [Jarocki 2014]
- I3QNT2 (isolated from intestine of infant); Bifidobacterium breve, Bifidobacterium breve DSM 20091, Bifidobacterium breve NRRL B-41408 [Jarocki 2014]
- I3QNT4 (subsp. infantis, isolated from intestine of infant); Bifidobacterium longum ATCC 15697 [Jarocki 2014]
- I3QNT6 (isolated from sewage); Bifidobacterium pseudocatenulatum, Bifidobacterium pseudocatenulatum DSM 20224, Bifidobacterium pseudocatenulatum DSM 20439 [Jarocki 2014]
- J7H3P9; Ligilactobacillus salivarius B-30514 [Dong 2018]
- J7H3P9 (isolated from chicken); Ligilactobacillus salivarius, Ligilactobacillus salivarius NRRL B-30514 [Wang 2012, Lin 2014]
- L0CM48 (subsp. pseudolongum, isolated from bovine rumen); Bifidobacterium pseudolongum, Bifidobacterium pseudolongum DSM 20095 [Jarocki 2014]
- LGAS_0959 (A0A1V0FWZ3) (isolated from human gut or faeces); Lactobacillus gasseri, Lactobacillus gasseri ATCC 33323 [Ba 2018]
- lmo2067 (Q8Y5J3); Listeria monocytogenes [Lambert 2008c]
- LSL_1801 (Q1WR93); Ligilactobacillus salivarius UCC118 [Dong 2018]
- Q74IV4, Q74JG0, Q74LX7; Lactobacillus johnsonii, Lactobacillus johnsonii La1 [Allain 2018a]
- Q83YZ2; Enterococcus faecium, Enterococcus faecalis [Lambert 2008c, Chand 2018, Chand 2016]
- Q9F660, cbsHbeta (P97038) (alpha subunit and beta subunit); Lactobacillus johnsonii [Lambert 2008c]

Reaction and mechanism:
- glycocholate + H2O = cholate + glycine (substrate binding pocket and active site structure, taurine has a reversed orientation pointing with its sulfo group towards Cys2 and leaving the active site with its amino group ahead, overview); Clostridium perfringens [Rossocha 2005]
- glycocholate + H2O = cholate + glycine (substrate specificity and active site structure, residues Cys1, Arg17, Asp20, Asn174, and Arg227 are important for catalysis, Trp21 plays a selective role in binding of bile salt while it suppresses productive binding of substrate analogue penicillin V); Bifidobacterium longum [Kumar 2006]

Natural substrates and products:
- BSH can hydrolyze all the six major human bile salts and at least two animal bile salts. BSH from five strains show a better deconjugation rate on glycine-conjugated bile salts than on taurine-conjugated forms; Bifidobacterium longum [Patel 2010]
- BSH catalyzes the hydrolysis of amide bond in conjugated bile salts and free amino acids are released, which form the deconjugated bile acid, mainly cholic and quenodeoxycholic; Lactobacillus acidophilus [Patel 2010]
- Escherichia coli strain SE1 expressing recombinant BSH56 efficiently hydrolyzes both tauro- and glyco-conjugated bile salts; Lactobacillus johnsonii, Lactobacillus johnsonii La1 [Allain 2018a]
- catalyzes the deconjugation of conjugated bile acids to liberate free primary bile acids and amino acids; Methanobrevibacter smithii [Jones 2008]
- catalyzes the hydrolysis of glycine- and taurine-conjugated bile salts to amino acid residues and free bile salts; Brevibacillus sp. [Sridevi 2009a]
- comparisons of substrate specificity and selective BSH activity in the human gut bacterial phylum Bacteroidetes, overview; Bacteroides thetaiotaomicron, Bacteroides thetaiotaomicron VPI-5482 [Yao 2018]
- determination of whole cell AHL acylase activity using a coupled assay with violacin producing Chromobacterium violaceum CV026. The amount of violacein synthesized by the biosensor strain CV026 is proportional to the amount of AHL remaining in the reaction mixture after incubation period. The enzymatic degradation of quorum sensing (QS) signal molecules is due to an AHL lactonase (EC 3.1.1.81) or AHL acylase (EC 3.5.1.97); Staphylococcus epidermidis, Staphylococcus epidermidis RM1 [Mukherji 2015]
- enzyme activity is important for Lactobacillus colonization of human intestine; Lactobacillus spp. [Moser 2001]
- isoform BSH1 prefers deoxycholic salts over chenodeoxycholic and cholic acid salts; Lactiplantibacillus plantarum, Lactiplantibacillus plantarum ST-III [Ren 2012]
- oxgall is a substrate for the enzyme from different strains, overview; Lactobacillus sp. [Ahmed 2010]
- recombinant BSH47 efficiently hydrolyzes tauro-conjugated bile salts, whereas no BSH activity is detected for glyco-conjugated bile salts in transformed Escherichia coli strain SE1; Lactobacillus johnsonii, Lactobacillus johnsonii La1 [Allain 2018a]
- strain JCM1069 exhibits hydrolase activity against the taurodeoxycholic acid but not against the taurocholic acid, although both acids have taurine as their amino acid moiety but vary in their steroid moieties at 7alpha position; Lentilactobacillus buchneri [Patel 2010]
- the enzyme catalyzes the deconjugation of glycine- or taurine-linked bile salts; Bifidobacterium longum [Kumar 2006]
- the enzyme contributes to the establishment of a successful infection through the oral route in mice, CGH confers the ability to the organism to resist the antimicrobial action of bile salts; Brucella abortus, Brucella abortus 2308 [Delpino 2007]
- the enzyme exhibits clear preference for glycine-conjugated bile salts over taurine-conjugated forms; Bifidobacterium animalis subsp. lactis, Bifidobacterium animalis subsp. lactis Bi30 [Jarocki 2011]
- the enzyme hydrolyzes all of the six major human bile salts; Brevibacillus sp. [Patel 2010]
- cholic acid + H2O -> ? + glycine; Lactobacillus sp. [Ahmed 2010]
- glycochenodeoxycholic acid + H2O -> chenodeoxycholate + glycine; Lactiplantibacillus plantarum, Lactiplantibacillus plantarum ST-III, Lacticaseibacillus rhamnosus, Lacticaseibacillus rhamnosus E9, Lactiplantibacillus plantarum GD2, Lactobacillus gasseri, Lactobacillus gasseri ATCC 33323, Lactiplantibacillus plantarum B14, Enterococcus faecalis, Enterococcus faecalis NCIM 2403, Enterococcus faecalis T2, Lactobacillus johnsonii, Ligilactobacillus salivarius, Clostridium perfringens, Bifidobacterium bifidum, Limosilactobacillus fermentum, Lactobacillus acidophilus, Limosilactobacillus reuteri, Bifidobacterium longum subsp. Longum, Bifidobacterium longum subsp. suis, Bifidobacterium animalis, Bifidobacterium pseudocatenulatum, Lactiplantibacillus plantarum NCIMB 8826, Lactiplantibacillus plantarum BBE7, Lactiplantibacillus plantarum ATCC BAA-793, Lactobacillus gasseri FR4, Lactobacillus johnsonii 100-100, Bifidobacterium longum subsp. Longum SBT2928, Bifidobacterium longum subsp. suis LMG 21814, Bifidobacterium animalis KL612, Ligilactobacillus salivarius CGMCC 8198, Lactobacillus acidophilus NCFM, Ligilactobacillus salivarius UCC118, Clostridium perfringens type A, Ligilactobacillus salivarius JCM1046, Clostridium perfringens 13, Bifidobacterium bifidum ATCC 11863, Lactobacillus gasseri Am1, Lactobacillus acidophilus ATCC 700396, Ligilactobacillus salivarius LGM14476, Limosilactobacillus reuteri CRL 1098, Lactobacillus johnsonii PF01, Lactobacillus acidophilus NCK56, Bifidobacterium animalis Bi30, Lactobacillus acidophilus N2, Bifidobacterium pseudocatenulatum DSM 20438, Limosilactobacillus fermentum NCDO394, Ligilactobacillus salivarius B-30514, Ligilactobacillus salivarius NRRL B-30514 [Ren 2012, Kaya 2017, Oeztuerk 2018, Ba 2018, Oeztuerk 2019, Chand 2016, Dong 2018, Xu 2019]
- glycochenodeoxycholic acid + H2O -> chenodeoxycholate + glycine (about 75% activity compared to glycocholic acid); Bifidobacterium animalis subsp. lactis, Bifidobacterium animalis subsp. lactis Bi30 [Jarocki 2011]
- glycochenodeoxycholic acid + H2O -> chenodeoxycholate + glycine (best substrate); Ligilactobacillus salivarius, Ligilactobacillus salivarius NRRL B-30514 [Wang 2012]
- glycochenodeoxycholic acid + H2O -> chenodeoxycholate + glycine (low activity); Bacteroides thetaiotaomicron, Bacteroides thetaiotaomicron VPI-5482 [Yao 2018]
- glycocholate + H2O -> cholate + glycine; Lactobacillus gasseri, Lactobacillus gasseri FR4 [Rani 2017]
- glycocholate + H2O; comment, then products: preferred substrate cholate + glycine; Limosilactobacillus fermentum, Limosilactobacillus fermentum NCDO394 [Kumar 2013]
- glycocholic acid + H2O -> 3alpha,7alpha,12alpha-trihydroxy-5beta-cholanate + glycine; Lactobacillus sp., Lactiplantibacillus plantarum, Lactiplantibacillus plantarum ST-III [Ahmed 2010, Ren 2012]
- glycocholic acid + H2O -> 3alpha,7alpha,12alpha-trihydroxy-5beta-cholanate + glycine (100% activity); Bifidobacterium animalis subsp. lactis, Bifidobacterium animalis subsp. lactis Bi30 [Jarocki 2011]
- glycocholic acid + H2O -> 3alpha,7alpha,12alpha-trihydroxy-5beta-cholanate + glycine (strain CK102); Lactiplantibacillus plantarum [Patel 2010]
- glycocholic acid + H2O -> cholate + glycine; Ligilactobacillus salivarius, Staphylococcus epidermidis, Staphylococcus epidermidis RM1, Enterococcus faecalis, Lacticaseibacillus rhamnosus, Lactiplantibacillus plantarum, Lactiplantibacillus plantarum GD2, Lactobacillus gasseri, Lactiplantibacillus plantarum RYPR1, Lactobacillus johnsonii, Lactobacillus johnsonii La1, Lactiplantibacillus plantarum B14, Enterococcus faecium, Enterococcus faecalis NCIM 2403, Enterococcus faecalis T2, Clostridium perfringens, Bifidobacterium bifidum, Limosilactobacillus fermentum, Lactobacillus acidophilus, Limosilactobacillus reuteri, Bifidobacterium longum subsp. Longum, Bifidobacterium longum subsp. suis, Bifidobacterium animalis, Bifidobacterium pseudocatenulatum, Ligilactobacillus salivarius NRRL B-30514, Lactiplantibacillus plantarum NCIMB 8826, Lactiplantibacillus plantarum ATCC BAA-793 [Wang 2012, Mukherji 2015, Chand 2018, Kaya 2017, Oeztuerk 2018, Ba 2018, Yadav 2016, Allain 2018a, Oeztuerk 2019, Chand 2016, Dong 2018, Xu 2019, Brandvold 2019]
- glycodeoxycholic acid + H2O -> 3alpha,12alpha-dihydroxy-5beta-cholanate + glycine; Brevibacillus sp. [Patel 2010]

References:
[Nair 1967] Nair, P.P.; Gordon, M.; Reback, J. The enzymatic cleavage of the carbon-nitrogen bond in 3alpha,7alpha,12alpha-trihydroxy-5beta-cholan-24-oylglycine (1967), J. Biol. Chem., 242, 7-11.
[Stellwag 1976] Stellwag, E.J.; Hylemon, P.B. Purification and characterization of bile salt hydrolase from Bacteroides fragilis subsp. fragilis (1976), Biochim. Biophys. Acta, 452, 165-176.
[Batta 1984] Batta, A.K.; Salen, G.; Shefer, S. Substrate specificity of cholylglycine hydrolase for the hydrolysis of bile acid conjugates (1984), J. Biol. Chem., 259, 15035-15039.
[Elkins 1998] Elkins, C.A.; Savage, D.C. Identification of genes encoding conjugated bile salt hydrolase and transport in Lactobacillus johnsonii 100-100 (1998), J. Bacteriol., 180, 4344-4349.
[Lundeen 1992] Lundeen, S.G.; Savage, D.C. Multiple forms of bile salt hydrolase from Lactobacillus sp. strain 100-100 (1992), J. Bacteriol., 174, 7217-7220.
[Bateup 1995] Bateup, J.M.; McConnell, M.A.; Jenkinson, H.F.; Tannock, G.W. Comparison of Lactobacillus strains with respect to bile salt hydrolase activity, colonization of the gastrointestinal tract and growth rate of the murine host (1995), Appl. Environ. Microbiol., 61, 1147-1149.
[Lundeen 1990] Lundeen, S.G.; Savage, D.S. Characterization and purification of bile salt hydrolase from Lactobacillus sp. strain 100-100 (1990), J. Bacteriol., 172, 4171-4177.
[De Smet 1998] De Smet, I.; de Boever, P.; Verstraete, W. Cholesterol lowering in pig through enhanced bacterial bile salt hydrolase activity (1998), Br. J. Nutr., 79, 185-194.
[Tanaka 1999] Tanaka, H.; Doesburg, K.; Iwasaki, T.; Mierau, I. Screening of lactic acid bacteria for bile salt hydrolase actictivity (1999), J. Dairy Sci., 82, 2530-2535.
[Corzo 1999] Corzo, G.; Gilliland, S.E. Bile salt hydrolase activity of three strains of Lactobacillus acidophilus (1999), J. Dairy Sci., 82, 472-480.
[Kumar 2004] Kumar, R.S.; Brannigan, J.A.; Pundle, A.; Prabhune, A.; Dodson, G.G.; Suresh, C.G. Expression, purification, crystallization and preliminary X-ray diffraction analysis of conjugated bile salt hydrolase from Bifidobacterium longum (2004), Acta Crystallogr. Sect. D, 60, 1665-1667.
[Moser 2001] Moser, S.A.; Savage, D.C. Bile salt hydrolase activity and resistance to toxicity of conjugated bile salts are unrelated properties in lactobacilli (2001), Appl. Environ. Microbiol., 67, 3476-3480.
[Knarreborg 2002] Knarreborg, A.; Engberg, R.M.; Jensen, S.K.; Jensen, B.B. Quantitative determination of bile salt hydrolase activity in bacteria isolated from the small intestine of chickens (2002), Appl. Environ. Microbiol., 68, 6425-6428.
[Rossocha 2005] Rossocha, M.; Schultz-Heienbrok, R.; von Moeller, H.; Coleman, J.P.; Saenger, W. Conjugated bile acid hydrolase is a tetrameric N-terminal thiol hydrolase with specific recognition of its cholyl but not of its tauryl product (2005), Biochemistry, 44, 5739-5748.
[Kim 2005] Kim, G.B.; Brochet, M.; Lee, B.H. Cloning and characterization of a bile salt hydrolase (bsh) from Bifidobacterium adolescentis (2005), Biotechnol. Lett., 27, 817-822.
[Delpino 2007] Delpino, M.V.; Marchesini, M.I.; Estein, S.M.; Comerci, D.J.; Cassataro, J.; Fossati, C.A.; Baldi, P.C. A bile salt hydrolase of Brucella abortus contributes to the establishment of a successful infection through the oral route in mice (2007), Infect. Immun., 75, 299-305.
[Kumar 2006] Kumar, R.S.; Brannigan, J.A.; Prabhune, A.A.; Pundle, A.V.; Dodson, G.G.; Dodson, E.J.; Suresh, C.G. Structural and functional analysis of a conjugated bile salt hydrolase from Bifidobacterium longum reveals an evolutionary relationship with penicillin V acylase (2006), J. Biol. Chem., 281, 32516-32525.
[Kim 2004] Kim, G.B.; Yi, S.H.; Lee, B.H. Purification and characterization of three different types of bile salt hydrolases from Bifidobacterium strains (2004), J. Dairy Sci., 87, 258-266.
[Pedrini 2006] Pedrini, P.; Andreotti, E.; Guerrini, A.; Dean, M.; Fantin, G.; Giovannini, P.P. Xanthomonas maltophilia CBS 897.97 as a source of new 7beta- and 7alpha-hydroxysteroid dehydrogenases and cholylglycine hydrolase: improved biotransformations of bile acids (2006), Steroids, 71, 189-198.
[Kumar 2007] Kumar, R.S.; Suresh, C.G.; Brannigan, J.A.; Dodson, G.G.; Gaikwad, S.M. Bile salt hydrolase, the member of Ntn-hydrolase family: differential modes of structural and functional transitions during denaturation (2007), IUBMB Life, 59, 118-125.
[Oh 2008] Oh, H.K.; Lee, J.Y.; Lim, S.J.; Kim, M.J.; Kim, G.B.; Kim, J.H.; Hong, S.K.; Kang, D.K. Molecular cloning and characterization of a bile salt hydrolase from Lactobacillus acidophilus PF01 (2008), J. Microbiol. Biotechnol., 18, 449-456.
[Sridevi 2009a] Sridevi, N.; Prabhune, A.A. Brevibacillus sp: A novel thermophilic source for the production of bile salt hydrolase (2009), Appl. Biochem. Biotechnol., 157, 254-262.
[Lambert 2008a] Lambert, J.M.; Bongers, R.S.; de Vos, W.M.; Kleerebezem, M. Functional analysis of four bile salt hydrolase and penicillin acylase family members in Lactobacillus plantarum WCFS1 (2008), Appl. Environ. Microbiol., 74, 4719-4726.
[Martoni 2008] Martoni, C.; Bhathena, J.; Urbanska, A.M.; Prakash, S. Microencapsulated bile salt hydrolase producing Lactobacillus reuteri for oral targeted delivery in the gastrointestinal tract (2008), Appl. Microbiol. Biotechnol., 81, 225-233.
[Sridevi 2009b] Sridevi, N.; Srivastava, S.; Khan, B.M.; Prabhune, A.A. Characterization of the smallest dimeric bile salt hydrolase from a thermophile Brevibacillus sp (2009), Extremophiles, 13, 363-370.
[Lambert 2008b] Lambert, J.M.; Weinbreck, F.; Kleerebezem, M. In vitro analysis of protection of the enzyme bile salt hydrolase against enteric conditions by whey protein-gum arabic microencapsulation (2008), J. Agric. Food Chem., 56, 8360-8364.
[Lambert 2008c] Lambert, J.M.; Siezen, R.J.; de Vos, W.M.; Kleerebezem, M. Improved annotation of conjugated bile acid hydrolase superfamily members in Gram-positive bacteria (2008), Microbiology, 154, 2492-2500.
[Jones 2008] Jones, B.V.; Begley, M.; Hill, C.; Gahan, C.G.; Marchesi, J.R. Functional and comparative metagenomic analysis of bile salt hydrolase activity in the human gut microbiome (2008), Proc. Natl. Acad. Sci. USA, 105, 13580-13585.
[Zhang 2009] Zhang, W.; Wu, R.; Sun, Z.; Sun, T.; Meng, H.; Zhang, H. Molecular cloning and characterization of bile salt hydrolase in Lactobacillus casei Zhang (2009), Ann. Microbiol., 59, 721-726.
[Patel 2010] Patel, A.K.; Singhania, R.R.; Pandey, A.; Chincholkar, S.B. Probiotic bile salt hydrolase: current developments and perspectives (2010), Appl. Biochem. Biotechnol., 162, 166-180.
[Sridevi 2009c] Sridevi, N.; Vishwe, P.; Prabhune, A. Hypocholesteremic effect of bile salt hydrolase from Lactobacillus buchneri ATCC 4005 (2009), Food Res. Int., 42, 516-520.
[Ahmed 2010] Ahmed, N.; Ajmal, S.; Pervez, S. Bile salt hydrolase activity screening and resistance to the toxicity of bile salt by indigenous Lactobacillus isolates of Pakistan; a research article (2010), Internet J. Microbiol., 8, 2.
[Bustos 2012] Bustos, A.Y.; Saavedra, L.; de Valdez, G.F.; Raya, R.R.; Taranto, M.P. Relationship between bile salt hydrolase activity, changes in the internal pH and tolerance to bile acids in lactic acid bacteria (2012), Biotechnol. Lett., 34, 1511-1518.
[Ren 2012] Ren, J.; Sun, K.; Wu, Z.; Yao, J.; Guo, B. All 4 bile salt hydrolase proteins are responsible for the hydrolysis activity in Lactobacillus plantarum ST-III (2012), J. Food Sci., 76, M622-M628.
[Jarocki 2011] Jarocki, P. Molecular characterization of bile salt hydrolase from Bifidobacterium animalis subsp. lactis Bi30 (2011), J. Microbiol. Biotechnol., 21, 838-845.
[Wang 2012] Wang, Z.; Zeng, X.; Mo, Y.; Smith, K.; Guo, Y.; Lin, J. Identification and characterization of a bile salt hydrolase from Lactobacillus salivarius for development of novel alternatives to antibiotic growth promoters (2012), Appl. Environ. Microbiol., 78, 8795-8802.
[Chae 2013] Chae, J.P.; Valeriano, V.D.; Kim, G.B.; Kang, D.K. Molecular cloning, characterization and comparison of bile salt hydrolases from Lactobacillus johnsonii PF01 (2013), J. Appl. Microbiol., 114, 121-133.
[Dong 2013] Dong, Z.; Zhang, J.; Lee, B.; Li, H.; Du, G.; Chen, J. Secretory expression and characterization of a bile salt hydrolase from Lactobacillus plantarum in Escherichia coli (2013), J. Mol. Catal. B, 93, 57-64.
[Bi 2013] Bi, J.; Fang, F.; Lu, S.; Du, G.; Chen, J. New insight into the catalytic properties of bile salt hydrolase (2013), J. Mol. Catal. B, 96, 46-51.
[Kumar 2013] Kumar, R.; Rajkumar, H.; Kumar, M.; Varikuti, S.R.; Athimamula, R.; Shujauddin, M.; Ramagoni, R.; Kondapalli, N. Molecular cloning, characterization and heterologous expression of bile salt hydrolase (Bsh) from Lactobacillus fermentum NCDO394 (2013), Mol. Biol. Rep., 40, 5057-5066.
[Lin 2014] Lin, J.; Negga, R.; Zeng, X.; Smith, K. Effect of bile salt hydrolase inhibitors on a bile salt hydrolase from Lactobacillus acidophilus (2014), Pathogens, 3, 947-956.
[Jarocki 2014] Jarocki, P.; Podlesny, M.; Glibowski, P.; Targonski, Z. A new insight into the physiological role of bile salt hydrolase among intestinal bacteria from the genus Bifidobacterium (2014), PLoS ONE, 9, e114379.
[Smith 2014] Smith, K.; Zeng, X.; Lin, J. Discovery of bile salt hydrolase inhibitors using an efficient high-throughput screening system (2014), PLoS ONE, 9, e85344.
[Xu 2016] Xu, F.; Guo, F.; Hu, X.J.; Lin, J. Crystal structure of bile salt hydrolase from Lactobacillus salivarius (2016), Acta Crystallogr. Sect. F, 72, 376-381 .
[Mukherji 2015] Mukherji, R.; Prabhune, A. Possible correlation between bile salt hydrolysis and AHL deamidation Staphylococcus epidermidis RM1, a potent quorum quencher and bile salt hydrolase producer (2015), Appl. Biochem. Biotechnol., 176, 140-150 .
[Dong 2015] Dong, Z.; Zhang, J.; Du, G.; Chen, J.; Li, H.; Lee, B. Periplasmic export of bile salt hydrolase in Escherichia coli by the twin-arginine signal peptides (2015), Appl. Biochem. Biotechnol., 177, 458-471 .
[Chand 2018] Chand, D.; Panigrahi, P.; Varshney, N.; Ramasamy, S.; Suresh, C.G. Structure and function of a highly active bile salt hydrolase (BSH) from Enterococcus faecalis and post-translational processing of BSH enzymes (2018), Biochim. Biophys. Acta, 1866, 507-518 .
[Bi 2016] Bi, J.; Liu, S.; Du, G.; Chen, J. Bile salt tolerance of Lactococcus lactis is enhanced by expression of bile salt hydrolase thereby producing less bile acid in the cells (2016), Biotechnol. Lett., 38, 659-665 .
[Yao 2018] Yao, L.; Seaton, S.C.; Ndousse-Fetter, S.; Adhikari, A.A.; DiBenedetto, N.; Mina, A.I.; Banks, A.S.; Bry, L.; Devlin, A.S. A selective gut bacterial bile salt hydrolase alters host metabolism (2018), eLife, 7, e37182 .
[Yang 2019] Yang, Y.; Liu, Y.; Zhou, S.; Huang, L.; Chen, Y.; Huan, H. Bile salt hydrolase can improve Lactobacillus plantarum survival in gastrointestinal tract by enhancing their adhesion ability (2019), FEMS Microbiol. Lett., 366, fnz100 .
[Kaya 2017] Kaya, Y.; Koek, M.; Oeztuerk, M. Molecular cloning, expression and characterization of bile salt hydrolase from Lactobacillus rhamnosus E9 strain (2017), Food Biotechnol., 31, 128-140 .
[Oeztuerk 2018] Oeztuerk, M.; Aydin, Y.; Kilicsaymaz, Z.; Oenal, C.; Ba, N. Molecular cloning, characterization, and comparison of four bile salt hydrolase-related enzymes from Lactobacillus plantarum GD2 of human origin (2018), Food Biotechnol., 32, 191-205 .
[Ba 2018] Ba, N.; Oeztuerk, M. Molecular cloning and characterization of bile salt hydrolase from Lactobacillus gasseri ATCC 33323 strain (2018), Food Biotechnol., 32, 95-111 .
[Wang 2019] Wang, G.; Huang, W.; Xia, Y.; Xiong, Z.; Ai, L. Cholesterol-lowering potentials of Lactobacillus strain overexpression of bile salt hydrolase on high cholesterol diet-induced hypercholesterolemic mice (2019), Food Funct., 10, 1684-1695 .
[Yadav 2016] Yadav, R.; Singh, P.K.; Puniya, A.K.; Shukla, P. Catalytic Interactions and molecular docking of bile salt hydrolase (BSH) from L. plantarum RYPR1 and its prebiotic utilization (2016), Front. Microbiol., 7, 2116 .
[Rani 2017] Rani, R.P.; Anandharaj, M.; Ravindran, A.D. Characterization of bile salt hydrolase from Lactobacillus gasseri FR4 and demonstration of its substrate specificity and inhibitory mechanism using molecular docking analysis (2017), Front. Microbiol., 8, 1004 .
[Allain 2018a] Allain, T.; Chaouch, S.; Thomas, M.; Vallee, I.; Buret, A.; Langella, P.; Grellier, P.; Polack, B.; Bermudez-Humaran, L.; Florent, I. Bile-salt-hydrolases from the probiotic strain Lactobacillus johnsonii La1 mediate anti-giardial activity in vitro and in vivo (2018), Front. Microbiol., 8, 2707 .
[Allain 2018b] Allain, T.; Chaouch, S.; Thomas, M.; Travers, M.A.; Valle, I.; Langella, P.; Grellier, P.; Polack, B.; Florent, I.; Bermudez-Humaran, L.G. Bile salt hydrolase activities a novel target to screen anti-giardia Lactobacilli? (2018), Front. Microbiol., 9, 89 .
[Nuhwa 2019] Nuhwa, R.; Tanasupawat, S.; Taweechotipatr, M.; Sitdhipol, J.; Savarajara, A. Bile salt hydrolase activity and cholesterol assimilation of lactic acid bacteria isolated from flowers (2019), J. Appl. Pharm. Sci., 9, 106-110 .
[Oeztuerk 2019] Oeztuerk, M.; Oenal, C. Asparagine 79 is an important amino acid for catalytic activity and substrate specificity of bile salt hydrolase (BSH) (2019), Mol. Biol. Rep., 46, 4361-4368 .
[OFlaherty 2018] OFlaherty, S.; Briner Crawley, A.; Theriot, C.M.; Barrangou, R. The Lactobacillus bile salt hydrolase repertoire reveals niche-specific adaptation (2018), mSphere, 3, e00140-18 .
[Chand 2016] Chand, D.; Ramasamy, S.; Suresh, C. A highly active bile salt hydrolase from Enterococcus faecalis shows positive cooperative kinetics (2016), Process Biochem., 51, 263-269 .
[Dong 2018] Dong, Z.; Lee, B.H. Bile salt hydrolases structure and function, substrate preference, and inhibitor development (2018), Protein Sci., 27, 1742-1754 .
[Xu 2019] Xu, F.; Hu, X.J.; Singh, W.; Geng, W.; Tikhonova, I.G.; Lin, J. The complex structure of bile salt hydrolase from Lactobacillus salivarius reveals the structural basis of substrate specificity (2019), Sci. Rep., 9, 12438 .
[Brandvold 2019] Brandvold, K.R.; Weaver, J.M.; Whidbey, C.; Wright, A.T. A continuous fluorescence assay for simple quantification of bile salt hydrolase activity in the gut microbiome (2019), Sci. Rep., 9, 1359 .